Class: catalytic receptor

Ligands:
Endogenous: neurotrophin-3 [NTF3] (non-selective; human)
Approved drug: pexidartinib (inhibitor, inhibition; pIC50 6.1; human; PMID 26222558)
Approved drug: repotrectinib (inhibitor, inhibition; pIC50 9.7; human; IC50 for TRKCG623R is 4.5 nM.; PMID 30093503)
Approved drug: taletrectinib (inhibitor, inhibition; pIC50 9.0; human; PMID 31399568)
Approved drug: zurletrectinib (inhibitor, inhibition; pIC50 9.7; human; PMID 38902532)
AZD1332 (inhibitor, inhibition, family selective; pIC50 8.3; human)
CH7057288 (inhibitor, inhibition; pIC50 8.6; human; PMID 36066182)
DDR1/2 inhibitor 5n (inhibitor, inhibition; pKd 8.0; human; PMID 30075624)
DZX19 (inhibitor, inhibition; pIC50 8.4; human)
GNF-5837 (inhibitor, inhibition, family selective; pIC50 8.1; human; PMID 24900443)
GR-389988 (inhibitor, inhibition; pIC50 9.3; human)
GW-2580 (inhibitor, inhibition; pKd 6.9; human; PMID 22037378)
NIK inhibitor 12f (inhibitor, inhibition; pIC50 7.3; human; PMID 32479083)
ONO-7579 (inhibitor, inhibition; PMID 32217770)
RIPK1 inhibitor 22b (inhibitor, inhibition; pIC50 8.1; human; PMID 30480444)
emzeltrectinib (inhibitor, inhibition; pIC50 9.0; human)
eratrectinib (inhibitor, inhibition; pIC50 9.6; human)
selitrectinib (inhibitor, inhibition; pIC50 8.6; human)

Target: neurotrophic receptor tyrosine kinase 3
Family: Type VII RTKs: Neurotrophin receptor/Trk family
Genes: human NTRK3; mouse Ntrk3; rat Ntrk3